MNXR205823: reaction in the MetaNetX namespace

Reaction: 3-Hydroxyibuprofen (MNXM1368351) + O2 (MNXM735438) = carboxyibuprofen (MNXM153165) + H2O (WATER)
Mass and charge balanced.

The same reaction in each source database:
- VMH IBUP_SCYPCARhep: O2 + 3-hydroxy S-ibuprofen => Water + h + S-carboxy ibuprofen
